(2E,6E)-farnesyl-diphosphate diphosphate-lyase (cyclizing, alpha-selinene-forming)
KEGG reaction R12260

Equation:
trans,trans-Farnesyl diphosphate <=> alpha-Selinene + Diphosphate

Compounds:
- Diphosphate (C00013, H4P2O7)
- trans,trans-Farnesyl diphosphate (C00448, C15H28O7P2)
- alpha-Selinene (C22044, C15H24)

Enzymes:
- alpha-selinene synthase (EC 4.2.3.198)

Orthologs:
- alpha-selinene synthase (TPS2, SES, K23172)

Cross-references:
- RHEA: 47055
